MNXR134714: S-adenosyl-L-methionine:13-deoxycarminomycin O-methyltransferase

Reaction: 13-deoxycarminomycin = 13-deoxydaunorubicin
Not balanced or not checked.
EC numbers: 2.1.1.-

The same reaction in each source database:
- ModelSEED rxn04519 (S-adenosyl-L-methionine:13-deoxycarminomycin O-methyltransferase; R06687): 13-Deoxycarminomycin = Feudomycin A
